Curated chemical-gene interactions, Comparative Toxicogenomics Database
Organism: Anas platyrhynchos

The compound results in increased expression of mRNA:
- CASP3, DNM1L, MAP1LC3A, MAP1LC3B, PACRG, PINK1, TP53BP2 (PMID 34896432)

The compound results in increased expression of protein:
- BAX, DNM1L, PINK1, TP53 (PMID 34896432)

The compound results in decreased expression of mRNA:
- BCL2, MFN1, MFN2, OPA1 (PMID 34896432)

The compound results in decreased expression of protein:
- BCL2, NFE2L2, OPA1, SQSTM1 (PMID 34896432)

The compound affects the expression of protein:
- MFN1, PPARGC1A, PRKN, TFAM (PMID 34896432)

The compound affects the expression of mRNA:
- NFE2L2, NRF1, PPARGC1A, TFAM (PMID 34896432)

Interactions in context:
- Curcumin inhibits the reaction [the compound results in increased expression of BAX protein] (PMID 34896432)
- Curcumin inhibits the reaction [the compound results in decreased expression of BCL2 mRNA] (PMID 34896432)
- Curcumin inhibits the reaction [the compound results in decreased expression of BCL2 protein] (PMID 34896432)
- the compound affects the expression of and results in increased cleavage of CASP3 protein (PMID 34896432)
- Curcumin inhibits the reaction [the compound affects the expression of and results in increased cleavage of CASP3 protein] (PMID 34896432)
- Curcumin inhibits the reaction [the compound results in increased expression of CASP3 mRNA] (PMID 34896432)
- Curcumin inhibits the reaction [the compound results in increased expression of DNM1L mRNA] (PMID 34896432)
- Curcumin inhibits the reaction [the compound results in increased expression of DNM1L protein] (PMID 34896432)
- Curcumin inhibits the reaction [the compound results in increased expression of MAP1LC3A mRNA] (PMID 34896432)
- Curcumin inhibits the reaction [the compound results in increased expression of MAP1LC3B mRNA] (PMID 34896432)
- Curcumin affects the reaction [the compound affects the expression of MFN1 protein] (PMID 34896432)
- Curcumin inhibits the reaction [the compound results in decreased expression of MFN1 mRNA] (PMID 34896432)
- Curcumin inhibits the reaction [the compound results in decreased expression of MFN2 mRNA] (PMID 34896432)
- Curcumin affects the reaction [the compound affects the expression of NFE2L2 mRNA] (PMID 34896432)
- Curcumin inhibits the reaction [the compound results in decreased expression of NFE2L2 protein] (PMID 34896432)
- Curcumin affects the reaction [the compound affects the expression of NRF1 mRNA] (PMID 34896432)
- Curcumin inhibits the reaction [the compound results in decreased expression of OPA1 mRNA] (PMID 34896432)
- Curcumin inhibits the reaction [the compound results in decreased expression of OPA1 protein] (PMID 34896432)
- Curcumin inhibits the reaction [the compound results in increased expression of PACRG mRNA] (PMID 34896432)
- Curcumin inhibits the reaction [the compound results in increased expression of PINK1 mRNA] (PMID 34896432)
- Curcumin inhibits the reaction [the compound results in increased expression of PINK1 protein] (PMID 34896432)
- Curcumin affects the reaction [the compound affects the expression of PPARGC1A mRNA] (PMID 34896432)
- Curcumin affects the reaction [the compound affects the expression of PPARGC1A protein] (PMID 34896432)
- Curcumin affects the reaction [the compound affects the expression of PRKN protein] (PMID 34896432)
- Curcumin inhibits the reaction [the compound results in decreased expression of SQSTM1 protein] (PMID 34896432)
- Curcumin affects the reaction [the compound affects the expression of TFAM mRNA] (PMID 34896432)
- Curcumin inhibits the reaction [the compound results in increased expression of TP53 protein] (PMID 34896432)
- Curcumin inhibits the reaction [the compound results in increased expression of TP53BP2 mRNA] (PMID 34896432)

Effects on cell and tissue processes:
- the compound affects lipid catabolic process, in Muscle, Skeletal (PMID 34896432)
- [the compound affects lipid catabolic process] which results in increased abundance of Malondialdehyde, in Muscle, Skeletal (PMID 34896432)
- Curcumin inhibits the reaction [[the compound affects lipid catabolic process] which results in increased abundance of Malondialdehyde], in Muscle, Skeletal (PMID 34896432)
- the compound results in decreased mitochondrion organization, in Muscle, Skeletal, Mitochondria (PMID 34896432)
- Curcumin inhibits the reaction [the compound results in decreased mitochondrion organization], in Muscle, Skeletal, Mitochondria (PMID 34896432)
- the compound results in decreased nucleus organization, in Muscle, Skeletal, Cell Nucleus (PMID 34896432)
- Curcumin inhibits the reaction [the compound results in decreased nucleus organization], in Muscle, Skeletal, Cell Nucleus (PMID 34896432)
- the compound affects superoxide dismutase activity, in Muscle, Skeletal (PMID 34896432)
- Curcumin affects the reaction [the compound affects superoxide dismutase activity], in Muscle, Skeletal (PMID 34896432)

Compound: Arsenic Trioxide (MeSH D000077237)
